MNXR204470: reaction in the MetaNetX namespace

Reaction: (S)-carnitine [side 1] + 2 Na(+) [side 1] + chloride [side 1] = (S)-carnitine [side 2] + 2 Na(+) [side 2] + chloride [side 2]
Mass and charge balanced. Transport between compartments.
Compounds:
- (S)-carnitine (MNXM1105736; chebi:11060), C7H15NO3, charge 0, SMILES C[N+](C)(C)C[C@@H](O)CC(=O)[O-]
- Na(+) (MNXM27; chebi:29101), Na, charge 1, SMILES [Na+]
- chloride (MNXM735978; chebi:17996), Cl, charge -1, SMILES [Cl-]

The same reaction in each source database:
- VMH CRNATBtc: 2 Sodium [extracellular] + Chloride [extracellular] + L-Carnitine [extracellular] => 2 Sodium [cytosol] + L-Carnitine [cytosol] + Chloride [cytosol]
